Crabp2: innate immunity interactions
Curated in InnateDB. Organism: Mus musculus.

Egr2 interacts with Crabp2 (physical association; Crabp2 dna). chromatin immunoprecipitation assay, CD4-positive helper T cell, lymphoid tissue, PMID 23548837